Pathway: urea degradation
Organism: Rhizobium johnstonii (strain DSM 114642 / LMG 32736 / 3841) (Rhizobium leguminosarum bv. viciae)

Class: Nitrogen metabolism

Sub-pathway: CO(2) and NH(3) from urea (urease route)
Step 1 of 1: Urease subunit gamma, gene ureA (RL3735), UniProt Q1MCV5, EC 3.5.1.5
  urea + 2 H2O + H(+) = hydrogencarbonate + 2 NH4(+) [RHEA:20557]
  Location: Cytoplasm
  Evidence for the pathway: by sequence model
Step 1 of 1: Urease subunit beta, gene ureB (RL3734), UniProt Q1MCV6, EC 3.5.1.5
  urea + 2 H2O + H(+) = hydrogencarbonate + 2 NH4(+) [RHEA:20557]
  Location: Cytoplasm
  Evidence for the pathway: by sequence model
Step 1 of 1: Urease subunit alpha, gene ureC (RL3731), UniProt Q1MCV9, EC 3.5.1.5
  urea + 2 H2O + H(+) = hydrogencarbonate + 2 NH4(+) [RHEA:20557]
  Cofactors: Ni cation
  Location: Cytoplasm
  Evidence for the pathway: by sequence model
